Developing a prioritization model for endoscopy and colorectal cancer 2-week wait referrals during the COVID-19 pandemic—is faecal immunochemical testing the answer?
Developing a prioritization model for endoscopy and colorectal cancer 2-week wait referrals during the COVID-19 pandemic—is faecal immunochemical testing the answer?. N Habib Bedwani, et al. Br J Surg. 2020 Dec 19 :znaa045. PMC7799311, F1

Proposed faecal immunochemical testing-based triage pathway for colorectal cancer 2-week wait referralsSchematic demonstrating the patient pathway to colorectal cancer investigation through primary and secondary care using faecal immunochemical testing (FIT) and NICE NG12 criteria to facilitate triage. *May include CT of the abdomen and pelvis or CT colonography/colon capsule endoscopy where the likelihood of conversion to colonoscopy is considered to be low. 2WW, 2-week wait.
